MetaCyc pathway: stellatic acid biosynthesis

8 reactions in ModelSEED biochemistry, ordered through shared intermediates.

1. rxn01213 | GPPSYN-RXN | Isopentenyldiphosphate + DMAPP => PPi + Geranyldiphosphate | EC 2.5.1.1
2. rxn01466 | Geranyl-diphosphate:isopentenyl-diphosphate geranyltrans-transferase | Isopentenyldiphosphate + Geranyldiphosphate => PPi + Farnesyldiphosphate | EC 2.5.1.10
3. rxn01486 | trans,trans-Farnesyl-diphosphate:isopentenyl-diphosphate farnesyltranstransferase | Isopentenyldiphosphate + Farnesyldiphosphate => PPi + Geranylgeranyl diphosphate | EC 2.5.1.29
4. rxn05287 | geranylgeranyl-diphosphate:isopentenyl-diphosphate transtransferase | Isopentenyldiphosphate + Geranylgeranyl diphosphate => PPi + pendp | EC 2.5.1.81
5. rxn45999 | unnamed reaction | pendp <=> PPi + stellata-2,6,19-triene | EC 4.2.3.178
6. rxn47817 | unnamed reaction | O2 + Reduced flavin + stellata-2,6,19-triene <=> H2O + H+ + Flavin + stellatic alcohol
7. rxn41269 | unnamed reaction | O2 + Reduced flavin + stellatic alcohol <=> 2 H2O + H+ + Flavin + stellatic aldehyde
8. rxn43282 | unnamed reaction | O2 + Reduced flavin + stellatic aldehyde <=> H2O + 2 H+ + Flavin + stellatate

Classes: Sesterterpenoid Biosynthesis; Terpenoid Biosynthesis; Secondary Metabolite Biosynthesis

Contains: geranyl diphosphate biosynthesis; geranylgeranyl diphosphate biosynthesis